A biochemical reaction

## Equation
4-Ethylcatechol + NAD+ <=> 4-Vinylcatechol + NADH + H+

This reaction is 4-ethylcatechol:NAD+ 7-oxidoreductase.
KEGG reaction R13706
